RNA-binding protein
KEGG ortholog K07581
